hypothetical protein (PA3008)

Organism: Pseudomonas aeruginosa PAO1
Location: Unknown
General function: negative regulation of cell division, SOS response